pozanicline
Tetronarce californica, Comparative Toxicogenomics Database, MeSH C108326

Interactions in context:
- pozanicline inhibits the reaction [Bungarotoxins binds to [CHRNA1 protein binds to CHRNB1 protein binds to CHRND protein binds to CHRNG protein]] (PMID 9336329)
